Complex: PDGF receptor alpha - PDGF-AB complex
Organism: Homo sapiens
Complex Portal accession: CPX-2885
Also called: PDGFRA-PDGFA-PDGFB heterotetramer; PDGFRA-PDGFA-PDGFB complex; PDGFR alpha - PDGF-AB heterotetramer; PDGFR alpha - PDGF-AB complex; PDGFR receptor alpha - PDGF-AB heterotetramer
Assembly: Heterotetramer

Platelet-derived growth factor (PDGF) receptor alpha (PDGFRalpha) that is activated by its bound ligand, PDGF-AB dimer (CPX-1875). PDGFRalpha is a tyrosine-protein kinase that acts as a cell-surface receptor for PDGFA and PDGFB, and its related C-chain, PDGFC (Q9NRA1). It autophosphorylates on multiple tyrosines upon ligand binding initiating several signalling cascades and phosphorylation of downstream targets. Growth factor that plays an essential role in the regulation of embryonic development, cell proliferation, cell migration, survival and chemotaxis. Potent mitogen for cells of mesenchymal origin. Required for normal lung alveolar septum formation during embryogenesis, normal development of the gastrointestinal tract, normal development of Leydig cells and spermatogenesis. Required for normal oligodendrocyte development and normal myelination in the spinal cord and cerebellum. Required for normal proliferation and recruitment of pericytes and vascular smooth muscle cells in the central nervous system, skin, lung, heart and placenta. Required for normal blood vessel development, and for normal development of kidney glomeruli. Plays an important role in wound healing.

Properties: Heterotetramer, consisting of a dimeric ligand, PDGF-AB (CPX-1875), and a receptor, PDGFRalpha, that dimerises upon ligand binding.

Gene Ontology: peptidyl-tyrosine autophosphorylation (GO:0038083); platelet-derived growth factor receptor-ligand complex (GO:1990270); platelet-derived growth factor receptor binding (GO:0005161); growth factor activity (GO:0008083); platelet-derived growth factor receptor-alpha signaling pathway (GO:0035790); platelet-derived growth factor alpha-receptor activity (GO:0005018)

Components:
1. PDGFB (Platelet-derived growth factor subunit B, UniProt P01127), 1 copy
2. PDGFA (Platelet-derived growth factor subunit A, UniProt P04085), 1 copy
3. PDGFRA (Platelet-derived growth factor receptor alpha, UniProt P16234), 2 copies

Disease: Gastrointestinal stromal tumor (GIST) [Orphanet:44890]: the most common mesenchymal neoplasm of the gastrointestinal (GI) tract, typically presenting in adults over the age of 40 (mean age 63), and only rarely in children, in various regions of the GI tract, most commonly the stomach or small intestine but also less commonly in the esophagus, appendix, rectum and colon. GISTs can be asymptomatic or present with various non-specific signs, depending on the location and size of tumor, such as loss of appetite, anemia, weight loss, fatigue, abdominal discomfort or fullness, nausea, vomiting, as well as an abdominal mass, blood in stool, and intestinal obstruction.; Hypereosinophilic syndrome [Orphanet:168956]: constitutes a rare and heterogeneous group of disorders, defined as persistent and marked blood eosinophilia and/or tissue eosinophilia associated with a wide range of clinical manifestations reflecting eosinophil-induced tissue/organ damage.; Meningioma [Orphanet:2495]: a mostly benign primary tumor of the meninges (arachnoid cap cells), usually located in the supratentorial compartment, commonly appearing in the sixth and seventh decade of life, clinically silent in most cases or causing hyperostosis close to the tumor and resulting in focal bulging and localized pain in less than 10% of cases. Additional features may include headache, seizures, gradual personality changes (apathy and dementia), anosmia, impaired vision, exophthalmos, hearing loss, ataxia, dysmetria, hypotonia, nystagmus, and rarely spontaneous bleeding.; Dermatofibrosarcoma protuberans (DFSP) [Orphanet:31112]: a rare infiltrating soft tissue sarcoma, generally of low grade malignancy, arising from the dermis of the skin and characteristically associated with a specific chromosomal translocation t(17;22). DFSP can present at any age, including infancy and childhood, but usually presents in the 2nd to 5th decade of life. Between 85 and 90% of tumors are low grade lesions, with the remainder classified as the high grade fibrosarcomatous (FS) type. The lesions typically present as an indurated pink or violet-red plaque or nodular mass on the trunk, proximal extremities, or head and neck region. Growth tends to be slow with local infiltration into deeper tissues and a propensity for local recurrence after excision. However, metastases are rare. Occurrence is sporadic.; Bilateral striopallidodentate calcinosis (Idiopathic basal ganglia calcification) [Orphanet:1980]: Bilateral striopallidodentate calcinosis (BSPDC, also erroneously called Fahr disease) is characterized by the accumulation of calcium deposits in different brain regions, particularly the basal ganglia and dentate nucleus, and is often associated with neurodegeneration.
EC: 2.7.10.1
Rhea reactions: RHEA:10596
Reactome: R-HSA-389079, R-HSA-389073
Evidence: physical interaction evidence used in manual assertion (ECO:0000353); intact:EBI-9078138
References: PMID 15207811